Cub pathway
Investigating isoform switching in RHBDF2 and its role in neoplastic growth in breast cancer. Mehar Masood, et al. PeerJ. 2022;10:e14124. PMC9703992, F6

The figure shows the proposed mechanistic links between signaling pathways GPCR, MAPK, RTK (EGFR) and the role of ADAM17 (TACE) dependent RHBDF2 (iRhom2) during tumorigenesis. The enriched genes (PRKACA, RRAS, GNA12, NF- κ B1, RELA, RELB) in the leading-edge analysis are highlighted in blue bubbles and shown at the site involved during downstream signaling.

Possible Homo sapiens genes, matched automatically to the figure's text: FRMD8, ADAM17, FURIN, EGFR, RRAS, GRB2, PRKACA, RELB, GNA12, RELA
